# ZNF217 (zinc finger protein 217)

Organism: Homo sapiens
Source: OmniPath curated transcription factor targets

Targets, with the resources that list them (1):
- CDH1 (cadherin 1): CollecTRI, DoRothEA, ExTRI, TRRUST; PMID 17130829, 21908891
